Pathway figure: JAK/STAT signaling pathway
Paper: Molecular Approaches towards the Inhibition of the Signal Transducer and Activator of Transcription 3 (Stat3) Protein. Steven Fletcher, et al. ChemMedChem. ;3(8):1159-1168. PMC2603136, Figure 1
Possible Homo sapiens genes, matched automatically to the figure's text: STAT5B, JAK2, STAT5A, STAT6, STAT4, TYK2, JAK3, CISH, STAT1, STAT3, JAK1, STAT2

Caption: JAK/STAT signaling pathway. STAT activity, arrowheaded lines; inhibitory events, barred lines. Abbreviations: Ub, ubiquitin; pY, pTyr; PTP, phosphotyrosine phosphatase; SOCS, suppressors of cytokine signaling; PIAS, protein inhibitors of activated STAT; SUMO, small ubiquitin-related modifier.
